ModelSEED biochemistry: EC 1.14.18

50 reactions.

rxn07120 (rxn07120): DHICA <=> Melanin. EC 1.14.18.-; not balanced as written (MI:C:9/H:4/N:1|CI:1)
6-hydroxypseudooxynicotinemonooxygenase (rxn07345): O2 + 2 6-Hydroxypseudooxynicotine => 2 2,6-Dihydroxypseudooxynicotine. EC 1.14.18.-; KEGG R07514
5,6-Dihydroxyindole-2-carboxylate:oxygen oxidoreductase (rxn14143): O2 + 2 DHICA => 2 H2O + 2 5,6-Indolequinone-2-carboxylic acid. EC 1.14.18.-; KEGG R08965; Rhea 68388, 68389, 68390, 68391
portulacaxanthin-II,dopaxanthin:oxygen oxidoreductase (rxn14330): O2 + Portulacaxanthin II => H2O + Dopaxanthin quinone. EC 1.14.18.-; KEGG R08826
RXN-8488.c (rxn24959): O2 + L-Ascorbate + H+ + Portulacaxanthin II => H2O + Dehydroascorbate + Dopaxanthin. EC 1.14.18.-; MetaCyc RXN-8488
unnamed reaction (rxn41425): 3 O2 + 5 H+ + 24-Methylene lophenol + 6 FERROCYTOCHROME-B5 <=> 4 H2O + 4alpha-carboxy-ergosta-7,24(241)-dien-3beta-ol + 6 FERRICYTOCHROME-B5. EC 1.14.18.M4; MetaCyc RXN-19724
unnamed reaction (rxn42018): O2 + 2 H+ + 2 FERROCYTOCHROME-B5 + Linoleoyl-groups <=> H2O + 2 FERRICYTOCHROME-B5 + Glycerolipid-vernolate. EC 1.14.18.-; MetaCyc RXN-9703
unnamed reaction (rxn42335): 3 O2 + 5 H+ + 24-Methylenecycloartanol + 6 FERROCYTOCHROME-B5 <=> 4 H2O + 4alpha-carboxy-4beta,14alpha-dimethyl-9beta,19-cyclo-5alpha-ergost-24(241)-en-3beta-ol + 6 FERRICYTOCHROME-B5. EC 1.14.18.M5; MetaCyc RXN-19720
unnamed reaction (rxn45154): 2 O2 + 2 Donor-H2 + ferroheme o <=> 3 H2O + 2 Acceptor + ferroheme a. EC 1.14.18.M3; MetaCyc RXN-18399; not balanced as written (CPDFORMERROR)
unnamed reaction (rxn45265): O2 + H+ + (2E)-3-(4-hydroxyphenyl)-2-isocyanoprop-2-enoate <=> H2O + 6,7-dihydroxy-3-isocyanochromen-2-one. EC 1.14.18.M1; MetaCyc RXN-19271
L-Tyrosine:oxygen oxidoreductase (rxn00524): O2 + 2 H+ + L-Tyrosine => H2O + L-Dopa. EC 1.14.18.1; KEGG R00731; not balanced as written (CI:-2)
Hydroquinone:oxygen oxidoreductase (rxn01699): O2 + 2 Quinol => 2 H2O + 2 Chinone. EC 1.14.18.1; KEGG R02363; MetaCyc RXN-18851
4-Coumarate:oxygen oxidoreductase (rxn02116): O2 + 2 H+ + 4-Coumarate => H2O + Caffeate. EC 1.14.18.1; not balanced as written (CI:-2)
Monophenol,L-dopa:oxygen oxidoreductase (rxn03209): O2 + 2 H+ + (S)-N-Methylcoclaurine => H2O + (S)-3'-Hydroxy-N-methylcoclaurine. EC 1.14.18.1; not balanced as written (CI:-2)
5,6-dihydroxyindole:oxygen oxidoreductase (rxn03337): O2 + 2 DHI => 2 H2O + 2 Indole-5,6-quinone. EC 1.14.18.1; KEGG R04884; Rhea 33515, 33516, 33517, 33518
Monophenol,L-dopa:oxygen oxidoreductase (rxn11615): O2 + (S)-N-Methylcoclaurine + AH2 <=> H2O + (S)-3'-Hydroxy-N-methylcoclaurine + A. EC 1.14.18.1; KEGG R04693; not balanced as written (MI:H:2/N:1/R:1)
4-Coumarate:oxygen oxidoreductase (rxn11971): O2 + 4-Coumarate => H2O + Caffeoquinone. EC 1.14.18.1; KEGG R02950
CMP-N-acetylneuraminate,ferrocytochrome-b5:oxygen oxidoreductase (N-acetyl-hydroxylating) (rxn05930): O2 + 2 H+ + CMP-N-acetylneuraminate + 2 Ferrocytochrome b5 <=> H2O + CMP-NeuNGc + 2 Ferricytochrome b5. EC 1.14.18.2; KEGG R01115; also called CMP-N-acetylneuraminate,ferrocytochrome-b5:oxygen oxidoreductase; not balanced as written (CPDFORMERROR)
N-acetylneuraminate,ferrocytochrome-b5:oxygen oxidoreductase (N-acetyl-hydroxylating) (rxn06047): O2 + 2 H+ + Neu5Ac + 2 Ferrocytochrome b5 <=> H2O + NeuNGc + 2 Ferricytochrome b5. EC 1.14.18.2; KEGG R01803; also called N-acetylneuraminate,ferrocytochrome-b5:oxygen oxidoreductase; not balanced as written (CPDFORMERROR)
N-acetylneuraminate,ferrocytochrome-b5:oxygen oxidoreductase (N-acetyl-hydroxylating) (rxn15252): O2 + 2 H+ + 2 Ferrocytochrome b5 + N-Acetyl-alpha-neuraminate <=> H2O + NeuNGc + 2 Ferricytochrome b5. EC 1.14.18.2; KEGG R01803; not balanced as written (CPDFORMERROR)
N-acetylneuraminate,ferrocytochrome-b5:oxygen oxidoreductase (N-acetyl-hydroxylating) (rxn15253): O2 + 2 H+ + 2 Ferrocytochrome b5 + N-Acetyl-beta-neuraminate <=> H2O + NeuNGc + 2 Ferricytochrome b5. EC 1.14.18.2; KEGG R01803; not balanced as written (CPDFORMERROR)
CMP-N-acetylneuraminate hydroxylase (rxn17082): O2 + H+ + CMP-N-acetylneuraminate + NADH-P-OR-NOP <=> H2O + CMP-NeuNGc + NAD-P-OR-NOP. EC 1.14.18.2; MetaCyc 1.14.13.45-RXN; also called CMP-N-acetylneuraminate monooxygenase; CMP-Neu5Ac hydroxylase
CMP-Neu5Ac hydroxylase (rxn17117): O2 + 2 H+ + CMP-N-acetylneuraminate + 2 FERROCYTOCHROME-B5 <=> H2O + CMP-NeuNGc + 2 FERRICYTOCHROME-B5. EC 1.14.18.2; MetaCyc 1.14.18.2-RXN; also called CMP-N-acetylneuraminate monooxygenase; CMP-N-acetylneuraminate,ferrocytochrome-b5:oxygen oxidoreductase (N-acetyl-hydroxylating); CMP-N-acetylneuraminic acid hydroxylase; N-acetylneuraminate monooxygenase
N-Acetylneuraminate monooxygenase (rxn20229): O2 + Neu5Ac + Donor-H2 <=> H2O + NeuNGc + Acceptor. EC 1.14.18.2; MetaCyc N-ACETYLNEURAMINATE-MONOOXYGENASE-RXN; not balanced as written (CPDFORMERROR)
CMP-N-acetylneuraminate hydroxylase (rxn35619): NADPH + O2 + H+ + CMP-N-acetylneuraminate => H2O + NADP + CMP-NeuNGc. EC 1.14.18.2; MetaCyc 1.14.13.45-RXN; also called CMP-N-acetylneuraminate monooxygenase; CMP-Neu5Ac hydroxylase
CMP-N-acetylneuraminate hydroxylase (rxn35620): NADH + O2 + H+ + CMP-N-acetylneuraminate => H2O + NAD + CMP-NeuNGc. EC 1.14.18.2; MetaCyc 1.14.13.45-RXN; also called CMP-N-acetylneuraminate monooxygenase; CMP-Neu5Ac hydroxylase
methane,quinol:oxygen oxidoreductase (rxn16360): O2 + Methane + p-Hydroquinone <=> H2O + Methanol + C15602. EC 1.14.18.3; KEGG R09518; not balanced as written (CPDFORMERROR)
methane,quinol:oxygen oxidoreductase (rxn22537): O2 + Methane + Reduced-Quinones <=> H2O + Methanol + Quinones. EC 1.14.18.3; MetaCyc RXN-12219; also called methane monooxygenase (particulate)
methane,quinol:oxygen oxidoreductase (rxn22583): O2 + Methane + Reduced-Quinones <=> H2O + Methanol + Quinones. EC 1.14.18.3; MetaCyc RXN-12219; also called methane monooxygenase (particulate); obsolete duplicate of rxn22537
methane,quinol:oxygen oxidoreductase (rxn37113): O2 + Methane + Phytonadiol => H2O + Methanol + Vitamin K1. EC 1.14.18.3; MetaCyc RXN-12219; also called methane monooxygenase (particulate)
methane,quinol:oxygen oxidoreductase (rxn37114): O2 + H+ + Quinol + Methane => H2O + Methanol + p-Benzosemiquinone. EC 1.14.18.3; MetaCyc RXN-12219; also called methane monooxygenase (particulate); not balanced as written (CI:-1)
methane,quinol:oxygen oxidoreductase (rxn37115): O2 + Methane + 2-Demethylmenaquinol 8 => H2O + Methanol + 2-Demethylmenaquinone 8. EC 1.14.18.3; MetaCyc RXN-12219; also called methane monooxygenase (particulate)
methane,quinol:oxygen oxidoreductase (rxn37116): O2 + Methane + 3-phytyl-1,4-naphtoquinol => H2O + Methanol + Demethylphylloquinone. EC 1.14.18.3; MetaCyc RXN-12219; also called methane monooxygenase (particulate)
methane,quinol:oxygen oxidoreductase (rxn37117): O2 + Methane + Ubiquinol-8 => H2O + Methanol + Ubiquinone-8. EC 1.14.18.3; MetaCyc RXN-12219; also called methane monooxygenase (particulate)
methane,quinol:oxygen oxidoreductase (rxn37118): O2 + Methane + ubiquinol(9) => H2O + Methanol + Ubiquinone-9. EC 1.14.18.3; MetaCyc RXN-12219; also called methane monooxygenase (particulate)
methane,quinol:oxygen oxidoreductase (rxn37119): O2 + Methane + ubiquinol(10) => H2O + Methanol + Ubidecarenone. EC 1.14.18.3; MetaCyc RXN-12219; also called methane monooxygenase (particulate)
methane,quinol:oxygen oxidoreductase (rxn37120): O2 + Methane + Phytonadiol => H2O + Methanol + Vitamin K1. EC 1.14.18.3; MetaCyc RXN-12219; also called methane monooxygenase (particulate); obsolete duplicate of rxn37113
methane,quinol:oxygen oxidoreductase (rxn37121): O2 + H+ + Quinol + Methane => H2O + Methanol + p-Benzosemiquinone. EC 1.14.18.3; MetaCyc RXN-12219; also called methane monooxygenase (particulate); not balanced as written (CI:-1); obsolete duplicate of rxn37114
methane,quinol:oxygen oxidoreductase (rxn37122): O2 + Methane + 2-Demethylmenaquinol 8 => H2O + Methanol + 2-Demethylmenaquinone 8. EC 1.14.18.3; MetaCyc RXN-12219; also called methane monooxygenase (particulate); obsolete duplicate of rxn37115
methane,quinol:oxygen oxidoreductase (rxn37123): O2 + Methane + 3-phytyl-1,4-naphtoquinol => H2O + Methanol + Demethylphylloquinone. EC 1.14.18.3; MetaCyc RXN-12219; also called methane monooxygenase (particulate); obsolete duplicate of rxn37116
methane,quinol:oxygen oxidoreductase (rxn37124): O2 + Methane + Ubiquinol-8 => H2O + Methanol + Ubiquinone-8. EC 1.14.18.3; MetaCyc RXN-12219; also called methane monooxygenase (particulate); obsolete duplicate of rxn37117
methane,quinol:oxygen oxidoreductase (rxn37125): O2 + Methane + ubiquinol(9) => H2O + Methanol + Ubiquinone-9. EC 1.14.18.3; MetaCyc RXN-12219; also called methane monooxygenase (particulate); obsolete duplicate of rxn37118
methane,quinol:oxygen oxidoreductase (rxn37126): O2 + Methane + ubiquinol(10) => H2O + Methanol + Ubidecarenone. EC 1.14.18.3; MetaCyc RXN-12219; also called methane monooxygenase (particulate); obsolete duplicate of rxn37119
unnamed reaction (rxn42079): NADH + O2 + H+ + n-pentane => H2O + NAD + (2R)-2-pentanol. EC 1.14.18.3; MetaCyc RXN-17665
oleoyl-CoA 12-hydroxylase (rxn41445): O2 + 2 H+ + 2 FERROCYTOCHROME-B5 + CPD-17404 <=> H2O + 2 FERRICYTOCHROME-B5 + CPD-17400. EC 1.14.18.4; MetaCyc RXN-14488
dihydrospingosine C-4 hydroxylase (rxn44894): O2 + 2 H+ + Sphinganine + 2 FERROCYTOCHROME-B5 <=> H2O + Phytosphingosine + 2 FERRICYTOCHROME-B5. EC 1.14.18.5; MetaCyc RXN3O-1380; also called sphinganine C4-monooxygenase
unnamed reaction (rxn41318): O2 + 2 H+ + 2 FERROCYTOCHROME-B5 + Phytoceramides <=> H2O + Alpha-hydroxyphytoceramides + 2 FERRICYTOCHROME-B5. EC 1.14.18.6; MetaCyc RXN3O-4042; not balanced as written (MI:C:1/H:2)
unnamed reaction (rxn45694): O2 + 2 H+ + CPD3DJ-82 + 2 FERROCYTOCHROME-B5 <=> H2O + 2 FERRICYTOCHROME-B5 + Alpha-hydroxydihydroceramides. EC 1.14.18.7; MetaCyc RXN-7796; not balanced as written (MI:C:1/H:3|CI:1)
unnamed reaction (rxn42887): O2 + 2 H+ + 7alpha-Hydroxycholest-4-en-3-one + 2 FERROCYTOCHROME-B5 <=> H2O + 7alpha,12alpha-Dihydroxycholest-4-en-3-one + 2 FERRICYTOCHROME-B5. EC 1.14.18.8; MetaCyc 1.14.13.95-RXN
unnamed reaction (rxn40517): 3 O2 + 5 H+ + 4,4-Dimethyl-5alpha-cholesta-8-en-3beta-ol + 6 FERROCYTOCHROME-B5 <=> 4 H2O + 4alpha-carboxy-4beta-methyl-5alpha-cholesta-8-en-3beta-ol + 6 FERRICYTOCHROME-B5. EC 1.14.18.9; MetaCyc RXN-13711